An enzyme

## Reaction
* D-mannitol 1-phosphate + H2O = D-mannitol + phosphate

## Reactions in KEGG
* D-Mannitol 1-phosphate + H2O <=> Mannitol + Orthophosphate (R02167)

## Substrates
* D-mannitol 1-phosphate; H2O

## Products
* D-mannitol; phosphate

## Pathways
* Fructose and mannose metabolism (map00051)
* Metabolic pathways (map01100)

Name of this enzyme: mannitol-1-phosphatase
EC 3.1.3.22
Class: Hydrolases > Acting on ester bonds > Phosphoric-monoester hydrolases
Systematic name: D-mannitol-1-phosphate phosphohydrolase
Also called: mannitol-1-phosphate phosphatase

## Orthologs
* mannitol-1-/sugar-/sorbitol-6-phosphatase (hxpA, K19270): E. coli hxpA
* mannitol-1-/sugar-/sorbitol-6-/2-deoxyglucose-6-phosphatase (hxpB, K24204): E. coli hxpB

## History
* EC 3.1.3.22 created 1972

## References
* Rumpho ME et al. A Pathway for Photosynthetic Carbon Flow to Mannitol in Celery Leaves : Activity and Localization of Key Enzymes. Plant Physiol 73:869-873 (1983) PMID:16663332
* YAMADA H et al. Enzymatic studies on mannitol formation by Piricularia oryzae. J Biochem 49:404-10 (1961) PMID:13787089
